Pathway: NAD(+) biosynthesis
Organism: Acinetobacter baumannii (strain ACICU)

Class: Cofactor biosynthesis

Sub-pathway: iminoaspartate from L-aspartate (dehydrogenase route)
Step 1 of 1: L-aspartate dehydrogenase, gene nadX (ACICU_00917), UniProt B2HVA8, EC 1.4.1.21
  L-aspartate + NADP(+) + H2O = oxaloacetate + NH4(+) + NADPH + H(+) [RHEA:11784]
  L-aspartate + NAD(+) + H2O = oxaloacetate + NH4(+) + NADH + H(+) [RHEA:11788]
  Evidence for the pathway: by sequence model

Sub-pathway: nicotinate D-ribonucleotide from nicotinate
Step 1 of 1: Nicotinate phosphoribosyltransferase, gene pncB (ACICU_03580), UniProt B2I1P1, EC 6.3.4.21
  5-phospho-alpha-D-ribose 1-diphosphate + nicotinate + ATP + H2O = nicotinate beta-D-ribonucleotide + ADP + phosphate + diphosphate [RHEA:36163]
  Evidence for the pathway: by sequence model
